MNXR152390: UDPglucose:5-(D-galactosyloxy)-L-lysine-procollagen D-glucosyltransferase

Reaction: UDP (MNXM1102128) + H(+) (MNXM1) + 1,2-D-Glucosyl-5-D-(galactosyloxy)-L-lysine-procollagen (MNXM91041) = UDP-alpha-D-glucose (MNXM1364019) + 5-(D-Galactosyloxy)-L-lysine-procollagen (MNXM78106)
Mass and charge balanced.
Compounds:
- UDP (MNXM1102128; chebi:58223), C9H11N2O12P2, charge -3, SMILES O=C1C=CN([C@@H]2O[C@H](COP(=O)([O-])OP(=O)([O-])[O-])[C@@H](O)[C@H]2O)C(=O)N1
- H(+) (MNXM1; mnx:PROTON), H, charge 1, SMILES [H+]
- 1,2-D-Glucosyl-5-D-(galactosyloxy)-L-lysine-procollagen (MNXM91041; keggC:C04759), C19H33N3O13*2, charge 0, SMILES [*]NC(=O)[C@H](CC[C@H](CN)O[C@@H]1O[C@H](CO)[C@H](O)[C@H](O)[C@H]1O[C@H]1O[C@H](CO)[C@@H](O)[C@H](O)[C@H]1O)NC([*])=O
- UDP-alpha-D-glucose (MNXM1364019; chebi:58885), C15H22N2O17P2, charge -2, SMILES O=C1C=CN([C@@H]2O[C@H](COP(=O)([O-])OP(=O)([O-])O[C@H]3O[C@H](CO)[C@@H](O)[C@H](O)[C@H]3O)[C@@H](O)[C@H]2O)C(=O)N1
- 5-(D-Galactosyloxy)-L-lysine-procollagen (MNXM78106; keggC:C04487), C13H23N3O8*2, charge 0, SMILES [*]NC(=O)[C@H](CC[C@H](CN)O[C@@H]1O[C@H](CO)[C@H](O)[C@H](O)[C@H]1O)NC([*])=O
EC numbers: 2.4.1.66 (procollagen glucosyltransferase)

The same reaction in each source database:
- KEGG R04491 (UDPglucose:5-(D-galactosyloxy)-L-lysine-procollagen D-glucosyltransferase): UDP-glucose + 5-(D-Galactosyloxy)-L-lysine-procollagen <=> UDP + 1,2-D-Glucosyl-5-D-(galactosyloxy)-L-lysine-procollagen
- ModelSEED rxn06708 (UDPglucose:5-(D-galactosyloxy)-L-lysine-procollagen D-glucosyltransferase; R04491; UDPglucose:5-(D-galactosyloxy)-L-lysine-procollagen): UDP-glucose + Procollagen 5-(D-galactosyl)-L-lysine = UDP + 1,2-D-Glucosyl-5-D-(galactosyloxy)-L-lysine-procollagen
